Complex: Sarcoglycan-sarcospan-dystroglycan complex
Species: Mus musculus
Database: CORUM
Functions: muscle contraction; muscle organ development
Disease: Sarcoglycan complex (SGC) is involved in muscular dystrophy and cardiomyopathy (PMID:15117830).
Cell line: muscle
Purification: chromatography technologies
Reference: PMID 10767327

Subunits (6):
- Dag1 (dystroglycan 1): Dystroglycan
- Sgca (sarcoglycan, alpha (dystrophin-associated glycoprotein)): Alpha-sarcoglycan
- Sgcb (sarcoglycan, beta (dystrophin-associated glycoprotein)): Beta-sarcoglycan
- Sgcd (sarcoglycan, delta (dystrophin-associated glycoprotein)): Delta-sarcoglycan
- Sgcg (sarcoglycan, gamma (dystrophin-associated glycoprotein)): Gamma-sarcoglycan
- Sspn (sarcospan): Sarcospan
